MNXR112566: S-(hydroxymethyl)mycothiol:NAD+ oxidoreductase

Reaction: NADH (MNXM10) + S-formylmycothiol (MNXM1854) + H(+) (MNXM1) = S-(hydroxymethyl)mycothiol (MNXM2726) + NAD(+) (MNXM8)
Mass and charge balanced.
Compounds:
- NADH (MNXM10; chebi:57945), C21H27N7O14P2, charge -2, SMILES NC(=O)C1=CN([C@@H]2O[C@H](COP(=O)([O-])OP(=O)([O-])OC[C@H]3O[C@@H](N4C=NC5=C4N=CN=C5N)[C@H](O)[C@@H]3O)[C@@H](O)[C@H]2O)C=CC1
- S-formylmycothiol (MNXM1854; chebi:15735), C18H30N2O13S, charge 0, SMILES CC(=O)N[C@@H](CSC=O)C(=O)N[C@H]1[C@@H](O[C@@H]2[C@H](O)[C@H](O)[C@@H](O)[C@H](O)[C@H]2O)O[C@H](CO)[C@@H](O)[C@@H]1O
- H(+) (MNXM1; mnx:PROTON), H, charge 1, SMILES [H+]
- S-(hydroxymethyl)mycothiol (MNXM2726; chebi:61586), C18H32N2O13S, charge 0, SMILES CC(=O)N[C@@H](CSCO)C(=O)N[C@H]1[C@@H](O[C@@H]2[C@H](O)[C@H](O)[C@@H](O)[C@H](O)[C@H]2O)O[C@H](CO)[C@@H](O)[C@@H]1O
- NAD(+) (MNXM8; chebi:57540), C21H26N7O14P2, charge -1, SMILES NC(=O)C1=CC=C[N+]([C@@H]2O[C@H](COP(=O)([O-])OP(=O)([O-])OC[C@H]3O[C@@H](N4C=NC5=C4N=CN=C5N)[C@H](O)[C@@H]3O)[C@@H](O)[C@H]2O)=C1
EC numbers: 1.1.1.306 (S-(hydroxymethyl)mycothiol dehydrogenase)

The same reaction in each source database:
- KEGG R09129 (S-(hydroxymethyl)mycothiol:NAD+ oxidoreductase): S-(Hydroxymethyl)mycothiol + NAD+ <=> S-Formylmycothiol + NADH + H+
- MetaCyc 1.2.1.66-RXN: S-(hydroxymethyl)mycothiol + NAD+ => S-formylmycothiol + NADH + H+
- Rhea 28502: S-(hydroxymethyl)mycothiol + NAD(+) = S-formylmycothiol + NADH + H(+)
- ModelSEED rxn15991 (S-(hydroxymethyl)mycothiol:NAD+ oxidoreductase; NAD/factor-dependent formaldehyde dehydrogenase; R09129; S-(hydroxymethyl)mycothiol dehydrogenase; mycothiol-dependent formaldehyde dehydrogenase): NAD + S-(Hydroxymethyl)mycothiol = NADH + H+ + S-Formylmycothiol
